# choline dehydrogenase
EC 1.1.99.1
Class: Oxidoreductases > Acting on the CH-OH group of donors > With unknown physiological acceptors
Systematic name: choline:acceptor 1-oxidoreductase
Also called: choline oxidase; choline-cytochrome c reductase; choline:(acceptor) oxidoreductase; choline:(acceptor) 1-oxidoreductase

## Reaction
* choline + acceptor = betaine aldehyde + reduced acceptor

## Reactions in KEGG
* Choline + Acceptor <=> Betaine aldehyde + Reduced acceptor (R01025)

## Substrates
* choline; acceptor

## Products
* betaine aldehyde; reduced acceptor

## Pathways
* Glycine, serine and threonine metabolism (map00260)
* One carbon pool by folate (map00670)
* Metabolic pathways (map01100)

## Comment
* A quinoprotein. In many bacteria, plants and animals, the osmoprotectant betaine is synthesized using different enzymes to catalyse the conversion of (1) choline into betaine aldehyde and (2) betaine aldehyde into betaine. In plants, the first reaction is catalysed by EC 1.14.15.7, choline monooxygenase, whereas in animals and many bacteria, it is catalysed by either membrane-bound choline dehydrogenase (EC 1.1.99.1) or soluble choline oxidase (EC 1.1.3.17) [4]. The enzyme involved in the second step, EC 1.2.1.8, betaine-aldehyde dehydrogenase, appears to be the same in plants, animals and bacteria.

## Orthologs
* choline dehydrogenase (betA, CHDH, K00108): human CHDH; E. coli betA

## History
* EC 1.1.99.1 created 1961, modified 1989, modified 2005

## References
* Ameyama M et al. Mammalian choline dehydrogenase is a quinoprotein. Agric Biol Chem 49:3623-3626 (1985)
* EBISUZAKI K and WILLIAMS JN Jr. Preparation and partial purification of soluble choline dehydrogenase from liver mitochondria. Biochem J 60:644-6 (1955) PMID:13249959
* Gadda G and McAllister-Wilkins EE. Cloning, expression, and purification of choline dehydrogenase from the moderate halophile Halomonas elongata. Appl Environ Microbiol 69:2126-32 (2003) PMID:12676692
* Waditee R et al. Isolation and functional characterization of N-methyltransferases that catalyze betaine synthesis from glycine in a halotolerant photosynthetic organism Aphanothece halophytica. J Biol Chem 278:4932-42 (2003) PMID:12466265
